CDw17 antigen
Homo sapiens, Comparative Toxicogenomics Database, MeSH C009744

Effects on cell and tissue processes:
- [oleyl 2-acetamido-2-deoxy-1-thioglucopyranoside results in decreased cell population proliferation] which results in increased abundance of CDw17 antigen, in Lung, Epithelial Cells, Cell Line, Tumor (PMID 21866909)
